relcovaptan
Type: synthetic organic

Targets:
- OT receptor [OXTR] (antagonist; pKi 6.5-7.0; human; PMID 10519430, 16158071)
- V1A receptor [AVPR1A] (antagonist, selective; pKi 8.1-9.3; human; PMID 8106369, 9884074, 10866830, 10519430, 16158071)
- V1B receptor [AVPR1B] (antagonist; pKi 6.3-7.3; human; PMID 9884074, 9322919, 11429400, 16158071)
- V2 receptor [AVPR2] (antagonist; pKi 6.6-6.9; human; PMID 9884074, 9322919, 10866830, 11429400, 11012895)